MNXR105075: UDP-Xyl endoplasmic reticular transport via CMP antiport

Reaction: UMP (MNXM1104823) [side 1] + UDP-alpha-D-xylose (MNXM1363954) [side 2] = UMP (MNXM1104823) [side 2] + UDP-alpha-D-xylose (MNXM1363954) [side 1]
Mass and charge balanced. Transport between compartments.
Compounds:
- UMP (MNXM1104823; chebi:57865), C9H11N2O9P, charge -2, SMILES O=C1C=CN([C@@H]2O[C@H](COP(=O)([O-])[O-])[C@@H](O)[C@H]2O)C(=O)N1
- UDP-alpha-D-xylose (MNXM1363954; chebi:57632), C14H20N2O16P2, charge -2, SMILES O=C1C=CN([C@@H]2O[C@H](COP(=O)([O-])OP(=O)([O-])O[C@H]3OC[C@@H](O)[C@H](O)[C@H]3O)[C@@H](O)[C@H]2O)C(=O)N1

The same reaction in each source database:
- BiGG UDPXYLter (UDP-Xyl endoplasmic reticular transport via CMP antiport): UMP C9H11N2O9P [cytosol] + UDP-D-xylose [endoplasmic reticulum] = UDP-D-xylose [cytosol] + UMP C9H11N2O9P [endoplasmic reticulum]
- BiGG UDPXYLtg (UDP-Xyl Golgi transport via CMP antiport): UMP C9H11N2O9P [cytosol] + UDP-D-xylose [Golgi] = UDP-D-xylose [cytosol] + UMP C9H11N2O9P [Golgi]
- Rhea 72723: UDP-alpha-D-xylose(in) + UMP(out) = UDP-alpha-D-xylose(out) + UMP(in)
- VMH UDPXYLter: UMP [endoplasmic reticulum] + UDP-alpha-D-xylose(2-) [cytosol] => UMP [cytosol] + UDP-alpha-D-xylose(2-) [endoplasmic reticulum]
- VMH UDPXYLtg: UMP [Golgi] + UDP-alpha-D-xylose(2-) [cytosol] => UMP [cytosol] + UDP-alpha-D-xylose(2-) [Golgi]
